Relations of Homo sapiens IFI44L in Comparative Toxicogenomics Database, through Pathway Commons
This database curates links between chemicals and genes. Its gene-to-gene pairs are inferred by rule, often only because both genes are linked to the same chemical, so the cited papers may not show a direct effect.

IFI44L has its expression controlled by IFNA1 [PMID 20370541]; IFNA13 [PMID 20370541]; NOG [PMID 27188386]; TGFB1 [PMID 30165855].
IFI44L is affected by (-)-demecolcine [PMID 23649840]; 17beta-estradiol [PMID 17404688, 19619570, 21185374, 21795739, 30165855]; 2,2',4,4'-Tetrabromodiphenyl ether [PMID 23146750]; 2,3,7,8-tetrachlorodibenzodioxine [PMID 19619570, 33387578]; 3,3',4,4',5-pentachlorobiphenyl [PMID 23146750, 32119087]; 6alpha-methylprednisolone [PMID 19192274]; Arsenic [PMID 25304211]; CGP 52608 [PMID 28238834]; CH-223191 [PMID 28655636]; Enterolactone [PMID 19167446]; Nicotine [PMID 23825647]; S-(1,2-dichlorovinyl)-L-cysteine [PMID 35811015]; Vincristine [PMID 23649840]; all-trans-retinoic acid [PMID 33167477]; antimycin A [PMID 33512557]; aristolochic acid A [PMID 33212167]; azathioprine [PMID 19192274]; azoxystrobin [PMID 33512557]; benzene [PMID 19162166]; benzo[a]pyrene [PMID 27901495, 30453624, 32234424]; bisphenol A [PMID 31715268]; butanal [PMID 26079696]; cadmium atom [PMID 35301059]; cinnamaldehyde [PMID 19524605]; coumestrol [PMID 19167446].
IFI44L is affected by crocidolite asbestos [PMID 29523930]; cyclosporin A [PMID 22147139]; deguelin [PMID 33512557]; diallyl trisulfide [PMID 34995734]; diclofenac [PMID 19192274]; dimethylarsinous acid [PMID 23876855]; dorsomorphin [PMID 27188386]; doxorubicin [PMID 29803840]; ethyl methanesulfonate [PMID 23649840]; formaldehyde [PMID 28937961]; gadodiamide [PMID 20959327]; hydroquinone [PMID 31256213]; lipopolysaccharide [PMID 35811015]; malathion [PMID 37047231]; methcathinone [PMID 22303338]; methotrexate [PMID 19192274]; methylarsonous acid [PMID 22108045, 23876855]; nickel atom [PMID 24768652, 25583101]; nickel dichloride [PMID 21455298]; paraquat [PMID 35182771]; picoxystrobin [PMID 33512557]; piroxicam [PMID 19192274]; prednisolone [PMID 19192274]; progesterone [PMID 17404688]; pyrimidifen [PMID 33512557].
IFI44L is affected by silicon dioxide [PMID 22300531]; sodium arsenite [PMID 23876855, 29301061, 34032870]; sodium aurothiomalate [PMID 19192274]; tamoxifen [PMID 19155303]; temozolomide [PMID 31758290]; testosterone [PMID 33359661]; testosterone enanthate [PMID 17440010]; valproic acid [PMID 26272509, 27188386]; zidovudine [PMID 20370541].
IFI44L is in a complex with RORA.